MEK4-MEK7

Organism: Homo sapiens

Subunits:
Dual specificity mitogen-activated protein kinase kinase 4 (MAP2K4, UniProt P45985), EC 2.7.12.2. Dual specificity protein kinase which acts as an essential component of the MAP kinase signal transduction pathway. Essential component of the stress-activated protein kinase/c-Jun N-terminal kinase (SAP/JNK) signaling pathway. With MAP2K7/MKK7, is the one of the only known kinase to directly activate the stress-activated protein kinase/c-Jun N-terminal kinases MAPK8/JNK1, MAPK9/JNK2 and MAPK10/JNK3. MAP2K4/MKK4 and MAP2K7/MKK7 both activate the JNKs by phosphorylation, but they differ in their preference for the phosphorylation site in the Thr-Pro-Tyr motif. MAP2K4 shows preference for phosphorylation of the Tyr residue and MAP2K7/MKK7 for the Thr residue. The phosphorylation of the Thr residue by MAP2K7/MKK7 seems to be the prerequisite for JNK activation at least in response to proinflammatory cytokines, while other stimuli activate both MAP2K4/MKK4 and MAP2K7/MKK7 which synergistically phosphorylate JNKs. MAP2K4 is required for maintaining peripheral lymphoid homeostasis. The MKK/JNK signaling pathway is also involved in mitochondrial death signaling pathway, including the release cytochrome c, leading to apoptosis. Whereas MAP2K7/MKK7 exclusively activates JNKs, MAP2K4/MKK4 additionally activates the p38 MAPKs MAPK11, MAPK12, MAPK13 and MAPK14.
Dual specificity mitogen-activated protein kinase kinase 7 (MAP2K7, UniProt O14733), EC 2.7.12.2. Stress activated, dual specificity kinase that activates the JUN kinases MAPK8/JNK1, MAPK9/JNK2 and MAPK10/JNK3

Regulation:
Mitogen-activated protein kinase kinase kinase 1 activates (+) MEK4-MEK7
MEK4-MEK7 activates (+) Mitogen-activated protein kinase 8